Sost (MGI:MGI:1921749)
GO-CAM causal activity model. Organism: Mus musculus.

Annotated activities:
- Sost acts causally upstream of or within negative regulation of BMP signaling pathway [direct assay, sequence orthology: PMID 14633986, PMID 17002572]
- Sost acts causally upstream of or within ossification [direct assay: PMID 14633986]
- Sost acts causally upstream of or within negative regulation of Wnt signaling pathway [direct assay: PMID 17002572]
- Sost acts causally upstream of or within negative regulation of ossification [mutant phenotype: PMID 23918385]
- Sost acts causally upstream of or within negative regulation of canonical Wnt signaling pathway [genetic interaction: PMID 20359476]
- Sost acts causally upstream of or within negative regulation of canonical Wnt signaling pathway (occurs in neuroblast (sensu Vertebrata)) [genetic interaction: PMID 19896444]
- Sost has protein binding [physical interaction: PMID 17002572]
- Sost has protein binding; input Irf8 [physical interaction: PMID 25331958]